Candidate Homo sapiens genes, from OCR of the figure and alias matching: PARP1, MORC2, NAT10, BAX, SIRT1

Caption: Effect of PARP1 and Ku70-associated acetylation and deacetylation on NHEJ repair in cancer. Upon DSB damage, cisplatin-induced PARP1 acetylation activates NF-kB to promote chemo-resistance by enhancing NHEJ repair. Histone deacetylase inhibition (HDACi) and trichostatin A (TSA) may impair the NHEJ pathway by promoting PARP1 acetylation in leukemia cells. MORC2-mediated NAT10 acetylates PARP1 at K949 to promote its own stability and PARylation, which further enhances NHEJ repair in colon, breast, prostate, and pancreatic cancers. Furthermore, the interaction between Ku70 and Bax induces NHEJ repair, which may be inhibited by EGCG, CBP, and PCAF-mediated acetylation, and promoted by HDAC6-mediated deacetylation. SIRT1 and SIRT6 deacetylate Ku70 to promote NHEJ repair, and HDACi increases Ku70 acetylation to inhibit NHEJ repair.
Paper: Targeted Cancer Therapy Based on Acetylation and Deacetylation of Key Proteins Involved in Double-Strand Break Repair. Xiwen Wang, et al. Cancer Manag Res. 2022;14:259-271. PMC8800007, F3
Pathway figure: Targeted Cancer Therapy Based on Acetylation and Deacetylation of Key Proteins Involved in Double-Strand Break Repair
